Pathway figure: Environmental and Nutritional Factors That Affect Growth and Metabolism of the Pneumococcal Serotype 2 Strain D39 and Its Nonencapsulated Derivative Strain R6
Paper: Environmental and Nutritional Factors That Affect Growth and Metabolism of the Pneumococcal Serotype 2 Strain D39 and Its Nonencapsulated Derivative Strain R6. Sandra M. Carvalho, et al. PLoS One. 2013;8(3):e58492. PMC3591343, F2

Caption: Glucose is oxidized to pyruvate via the Embden-Meyerhof-Parnas pathway (glycolysis); a common metabolic intermediate in glycolysis is glucose 6-phosphate (G6P), which is also a precursor for the biosynthesis of capsule NDP-sugars; NDP-sugars are synthesized at the expense of UTP. Pyruvate is the substrate of three competing enzymes: lactate dehydrogenase, pyruvate formate-lyase and pyruvate oxidase. Homolactic fermentation reduces pyruvate into lactate, through lactate dehydrogenase (LDH), whereas mixed-acid fermentation leads to formate, acetate and ethanol. Oxygen might be consumed at the level of lactate oxidase (LOX coded by lctO), pyruvate oxidase (SpxB) or H2O-NADH oxidase (NOX). The occurrence of the pyruvate dehydrogenase complex (PDHc) depicted in grey remains to be proved. Proposed pathways were reconstructed based on genome database (http://www.ncbi.nlm.nih.gov/genomes/lproks.cgi), literature and database surveys (KEGG, MetaCyc). Gene annotation downloaded from NCBI: nox, NADH oxidase; pyk, pyruvate kinase; ldh, L-lactate dehydrogenase; lctO, lactate oxidase; spxB, pyruvate oxidase; ackA, acetate kinase; pfl, pyruvate formate-lyase; pta, phosphotransacetylase; adh, bifunctional acetaldehyde-CoA/alcohol dehydrogenase; PDHc, putative pyruvate dehydrogenase complex.
